WRN (Homo sapiens): relations recorded in Comparative Toxicogenomics Database
Gene-to-gene relations here were derived automatically, often by joining two papers through a shared chemical. They need not mean that one gene acts on the other.

WRN changes the state of CASP7 [PMID 19064679]; PARP1 [PMID 19064679]; TP53 [PMID 9733514, 9733515, 9843217, 9925639, 10435622, 11546806 and 4 more].
WRN controls expression of H2AX [PMID 17875398, 21267443]; TP53 [PMID 17875398].
WRN has its expression controlled by INS [PMID 28628672]; PPARA [PMID 19710929].
WRN has its state changed by AQP7 [PMID 11972053, 32406909]; AQP9 [PMID 11972053, 19341753, 32406909]; AS3MT [PMID 28537708, 32406909]; CTSL [PMID 23968587, 32406909]; GSTO1 [PMID 16930657, 32406909]; PNP [PMID 12928150, 19248796, 32406909]; SLCO1B1 [PMID 16479312, 32406909].
WRN is affected by 17beta-estradiol [PMID 31614463]; 3-isobutyl-1-methyl-7H-xanthine [PMID 28628672]; Arsenic [PMID 25460668]; Arsenic Trioxide [PMID 29633893]; FR900359 [PMID 37730182]; Resveratrol [PMID 19559722, 23557933]; all-trans-retinoic acid [PMID 33167477]; aristolochic acid A [PMID 33212167]; arsenite(3-) [PMID 32406909]; atrazine [PMID 22378314]; benzo[a]pyrene [PMID 27901495]; benzo[a]pyrene diol epoxide I [PMID 19150397]; bisphenol F [PMID 28628672]; cadmium atom [PMID 35301059]; caffeine [PMID 35688186]; chromium(6+) [PMID 19487340]; cisplatin [PMID 27594783, 30871063]; cyclosporin A [PMID 20106945, 25562108]; dexamethasone [PMID 28628672]; dicrotophos [PMID 28302478]; indometacin [PMID 28628672]; oxybenzone [PMID 36581016]; pirinixic acid [PMID 19710929]; valproic acid [PMID 23179753, 25979313, 27188386, 29154799].
WRN is in a complex with G3BP1.